dihydropyrimidinase-related protein 1
KEGG ortholog K28086
Symbol: CRMP1, DPYSL1

Functional classification:
* KEGG Orthology (KO) > Brite Hierarchies > Protein families: signaling and cellular processes > Cytoskeleton proteins
* Cytoskeleton proteins > Eukaryotic cytoskeleton proteins > Actin filaments / Microfilaments > Actin-binding proteins > Others

Genes in model organisms:
* Homo sapiens (human): CRMP1
* Mus musculus (house mouse): Crmp1
* Rattus norvegicus (rat): Crmp1
* Danio rerio (zebrafish): crmp1

Cross-references:
* GO: 0031005

References:
* Shih JY et al. Collapsin response mediator protein-1 and the invasion and metastasis of cancer cells. J Natl Cancer Inst 93:1392-400 (2001) doi:10.1093/jnci/93.18.1392
